AC2/C2 and Autophagy
Manipulation of the Plant Host by the Geminivirus AC2/C2 Protein, a Central Player in the Infection Cycle. Jennifer Guerrero, et al. Front Plant Sci. 2020;11:591. PMC7248346, F5

AC2/C2 and Autophagy. AC2/C2 modulate the autophagic pathway to facilitate infection and inhibit antiviral defense pathways. AC2/C2 stabilize endogenous suppressors of RNA silencing to inhibit TGS and PTGS. The following cellular components are shown: ADK, Adenosine Kinase; SnRK1, SNF1-Related Kinase 1; PTGS, Post-Transcriptional Gene Silencing; ESR, Endogenous Suppressor of RNA Silencing; rgs-CaM, Regulator of Gene Silencing Calmodulin-like Protein; TGS, Transcriptional Gene Silencing; SGS3, Suppressor of Gene Silencing 3; DCL, Dicer Like; RISC, RNA-Induced Silencing Complexes; VSR, Viral Suppressor of RNA Silencing; AC2/C2, geminivirus virulence factors; CH3, methylated DNA in the viral dsDNA minichromosome. Black arrows represent reactions and/or responses that are induced. Red lines indicate inhibition due to the ESR. Purple lines indicate inhibition of ADK and SnRK1 and rgs-CaM through interaction with AC2 and/or C2 proteins.

Candidate Homo sapiens genes, from OCR of the figure and alias matching: LIN9, SCPEP1, ESR1, ESR2, ADCY2, ADK, MFAP1
